TMPRSS2 (transmembrane protease, serine 2)
Signalling relations curated in SPIKE. Organism: Homo sapiens.

Upstream: AR activates (+) TMPRSS2 by transcription regulation [Lin 1999, PMID 10485450]